RHEA:68324: 1D-myo-inositol 2,5-bisphosphate + H2O = 1D-myo-inositol 2-phosphate + phosphate

Left side:
- 1D-myo-inositol 2,5-bisphosphate [1D-myo-inositol 2,5-bisphosphate(4−)]: CHEBI:177297; formula C6H10O12P2, charge -4; SMILES O=P([O-])([O-])O[C@@H]1[C@H](O)[C@@H](O)[C@H](OP(=O)([O-])[O-])[C@@H](O)[C@@H]1O
- H2O [water]: CHEBI:15377; formula H2O, charge 0; SMILES O
Right side:
- 1D-myo-inositol 2-phosphate [1D-myo-inositol 2-phosphate(2−)]: CHEBI:84142; formula C6H11O9P, charge -2; SMILES O=P([O-])([O-])O[C@@H]1[C@H](O)[C@@H](O)[C@H](O)[C@@H](O)[C@@H]1O
- phosphate [hydrogenphosphate]: CHEBI:43474; formula HO4P, charge -2; SMILES O=P([O-])([O-])O
Reaction SMILES (left to right): O=P([O-])([O-])O[C@@H]1[C@H](O)[C@@H](O)[C@H](OP(=O)([O-])[O-])[C@@H](O)[C@@H]1O.[H]O[H]>>O=P([O-])([O-])O[C@@H]1[C@H](O)[C@@H](O)[C@H](O)[C@@H](O)[C@@H]1O.O=P([O-])([O-])O
Status: approved, chemically balanced.
Cross-references: EcoCyc RXN-17493; MetaCyc RXN-17493

Enzymes curated in Swiss-Prot (1 proteins, 1 organisms):
- Escherichia coli (strain K12): appA, Phytase AppA (P07102; physiological direction left-to-right; experimental; PMID:11035187)

Literature: PMID:11035187
